# L-ribulokinase (Ribulokinase, araB, UniProt P08204)

Organism: Escherichia coli K-12
EC: 2.7.1.16
Copies in the complex: 2

## Reactions catalysed
L-Ribulose + Adenosine triphosphate =>  L-ribulose 5-phosphate + Adenosine diphosphate + Hydrogen Ion

## Reactions it takes part in
araB => L-ribulokinase
L-ribulokinase => L-ribulokinase

## Function
Involved in phosphotransferase activity, alcohol group as acceptor. ATP + L(or D)-ribulose = ADP + L(or D)- ribulose 5-phosphate.